ST3GAL3: pathway-derived functional interactions
Reactome functional interaction network. Organism: Homo sapiens.

ST3GAL3 acts on [catalysis] ACAN, FMOD, KERA, LUM, MUC1, MUC12, MUC13, MUC15, MUC16, MUC17, MUC19, MUC2, MUC20, MUC21, MUC3A, MUC3B, MUC4, MUC5AC, MUC5B, MUC6, MUC7, MUCL1, OGN, OMD, PRELP.